Relations of Homo sapiens TMEM238L in Comparative Toxicogenomics Database, through Pathway Commons

TMEM238L is affected by Aflatoxin B2 alpha [PMID 30157460]; Lactic Acid [PMID 30851411]; all-trans-retinoic acid [PMID 23830798]; benzo[a]pyrene [PMID 30157460]; benzo[e]pyrene [PMID 30157460]; methapyrilene [PMID 30157460].